SIRT6
Type: protein
Organism: Homo sapiens
Identifier: Q8N6T7
Protein name: NAD-dependent protein deacylase sirtuin-6

Targets:
SIRT6 up-regulates the activity of CLOCK/BMAL1 (complex) by binding. PMID 25083875
SIRT6 up-regulates the activity of SREBF1 by binding. PMID 25083875
SIRT6 up-regulates TNF by deacetylation at Lys19, Lys20. PMID 23552949
SIRT6 down-regulates the activity of ME1 by deacetylation at Lys337. PMID 31735643